# c-di-GMP phosphodiesterase
KEGG ortholog K26148
EC: 3.1.4.52

Functional classification:
* KEGG Orthology (KO) > Not Included in Pathway or Brite > Unclassified: metabolism > Enzymes with EC numbers
* Enzymes > 3. Hydrolases > 3.1  Acting on ester bonds > 3.1.4  Phosphoric-diester hydrolases > 3.1.4.52  cyclic-guanylate-specific phosphodiesterase

Genes in model organisms:
* Escherichia coli K-12 MG1655: pdeB, pdeI, pdeG, pdeN, pdeC
* Pseudomonas aeruginosa PAO1: arr, PA3825

Cross-references:
* COG: COG2200
* GO: 0071111

References:
* Hengge R et al. Systematic Nomenclature for GGDEF and EAL Domain-Containing Cyclic Di-GMP Turnover Proteins of Escherichia coli. J Bacteriol 198:7-11 (2016) doi:10.1128/JB.00424-15
